# DAPK2 (death associated protein kinase 2)

Organism: Homo sapiens
Source: Phospho.ELM

Substrates and sites (1):
- DAPK2 (death associated protein kinase 2): S318 KQYVRRRWKLSFSIVSLCNHL; PMID 11230133
